Importin complex, KPNA6 variant
Organism: Mus musculus
Complex Portal accession: CPX-1065
Also called: Karyopherin complex; IMA7-IMB1 complex; Importin complex alpha7-beta1
Assembly: Heterodimer

A nuclear import complex that functions as a nuclear import receptor for proteins containing a nuclear localisation signal (NLS). Subunit Kpna6 specifically and directly binds to substrates containing either a simple or bipartite NLS motif. Docking of the importin/substrate complex to the nuclear pore complex (NPC) is mediated by Kpnb1. Kpnb1 binds to nucleoporin FxFG repeats and the complex is subsequently translocated through the pore by an energy requiring, Ran-dependent mechanism. At the nucleoplasmic side of the NPC, Ran-GTP (P62827) binds to Kpnb1, the three components separate and Kpna6 and Kpnb1 are re-exported from the nucleus to the cytoplasm where GTP is hydrolysed. The directionality of nuclear import is thought to be conferred by an asymmetric distribution of the GTP- and GDP-bound forms of Ran between the cytoplasm and nucleus.

Properties: The N-terminal importin-beta-binding (IBB) domain of the alpha chain also contains the nuclear targeting signal. The beta chain interacts with Ran via its N-terminal HEAT domains and with the IBB domain of the alpha chain via its C-terminus. It probably binds the nuclear pore complex via several of its HEAT domains.

Gene Ontology: nuclear import signal receptor activity (GO:0061608); NLS-dependent protein nuclear import complex (GO:0042564); cytosol (GO:0005829); nucleoplasm (GO:0005654); protein import into nucleus (GO:0006606)

Components:
Kpna6 (Importin subunit alpha-7, UniProt O35345), 1 copy
Kpnb1 (Importin subunit beta-1, UniProt P70168), 1 copy

Evidence: biological system reconstruction evidence based on orthology evidence used in manual assertion (ECO:0005544)
References: PMID 20818336, PMID 26173234, PMID 10523667